Curated chemical-gene interactions, Comparative Toxicogenomics Database
Organism: Mus musculus

The compound results in increased expression of protein:
- Lipe, Ppard, Pparg, Ucp1, Ucp2, Ucp3 (PMID 20176998)
- Cyp1a1 (PMID 39480548)
- Nos3 (PMID 21156825)

The compound results in decreased expression of mRNA:
- Cyba, Ncf1, Ncf2 (PMID 16141465)
- Il6 (PMID 21479465)

The compound results in increased expression of mRNA:
- Adipoq (PMID 19730415)
- Cyp1a1 (PMID 39480548)
- Hgf (PMID 21479465)

The compound results in decreased expression of protein:
- Cyba, Ncf1, Ncf2 (PMID 16141465)

The compound results in increased phosphorylation of protein:
- Nos3 (PMID 21156825)

Interactions in context:
- the compound inhibits the reaction [Streptozocin results in decreased expression of ACE2 protein] (PMID 21381899)
- bisphenol A diglycidyl ether inhibits the reaction [the compound inhibits the reaction [Streptozocin results in increased activity of ACHE protein]] (PMID 23060470)
- the compound inhibits the reaction [Streptozocin results in increased activity of ACHE protein] (PMID 23060470)
- the compound inhibits the reaction [[AGT protein modified form co-treated with AGTR1A co-treated with AGTR1B] results in increased expression of SERPINE1 mRNA] (PMID 17620961)
- the compound inhibits the reaction [AGT protein results in increased expression of IL6 protein] (PMID 19289654)
- the compound inhibits the reaction [Streptozocin results in increased expression of AGTR1A protein] (PMID 21381899)
- the compound affects the reaction [LEPR protein affects the abundance of ALB protein] (PMID 34464088)
- the compound inhibits the reaction [1-Methyl-4-phenyl-1,2,3,6-tetrahydropyridine results in decreased expression of BDNF mRNA] (PMID 23747572)
- the compound inhibits the reaction [1-Methyl-4-phenyl-1,2,3,6-tetrahydropyridine results in decreased expression of BDNF protein] (PMID 23747572)
- the compound inhibits the reaction [Cadmium Chloride results in increased expression of CASP3 protein] (PMID 21620867)
- the compound inhibits the reaction [sodium arsenite results in increased expression of CASP3 protein] (PMID 22750630)
- the compound inhibits the reaction [Streptozocin results in increased expression of CYBB protein] (PMID 21381899)
- 2-methyl-2H-pyrazole-3-carboxylic acid (2-methyl-4-o-tolylazophenyl)amide inhibits the reaction [the compound results in increased expression of CYP1A1 mRNA] (PMID 39480548)
- 2-methyl-2H-pyrazole-3-carboxylic acid (2-methyl-4-o-tolylazophenyl)amide inhibits the reaction [the compound results in increased expression of CYP1A1 protein] (PMID 39480548)
- the compound inhibits the reaction [Cadmium Chloride results in increased expression of FASL protein] (PMID 21620867)
- the compound inhibits the reaction [1-Methyl-4-phenyl-1,2,3,6-tetrahydropyridine results in decreased expression of GDNF mRNA] (PMID 23747572)
- the compound inhibits the reaction [1-Methyl-4-phenyl-1,2,3,6-tetrahydropyridine results in decreased expression of GDNF protein] (PMID 23747572)
- the compound inhibits the reaction [1-Methyl-4-phenyl-1,2,3,6-tetrahydropyridine results in increased expression of GFAP protein] (PMID 23747572)
- the compound inhibits the reaction [Streptozocin results in increased expression of ICAM1 mRNA] (PMID 17724226)
- the compound inhibits the reaction [TNF protein results in increased expression of IL6 protein] (PMID 19289654)
- the compound affects the reaction [LEPR protein affects the expression of OCLN mRNA] (PMID 34464088)
- PPARD promotes the reaction [the compound results in increased expression of LIPE protein] (PMID 20176998)
- the compound inhibits the reaction [Streptozocin results in increased expression of MAPKAPK2 protein modified form] (PMID 21381899)
- the compound inhibits the reaction [Streptozocin results in decreased expression of MAS1 protein] (PMID 21381899)
- bisphenol A diglycidyl ether inhibits the reaction [the compound inhibits the reaction [Streptozocin results in increased activity of MPO protein]] (PMID 23060470)
- the compound inhibits the reaction [Streptozocin results in increased activity of MPO protein] (PMID 23060470)
- the compound inhibits the reaction [Streptozocin results in increased expression of NCF1 protein] (PMID 21381899)
- the compound inhibits the reaction [Streptozocin results in increased expression of NCF2 protein] (PMID 21381899)
- the compound inhibits the reaction [Cadmium Chloride results in increased expression of NFKB1 protein] (PMID 21620867)
- the compound inhibits the reaction [Cadmium Chloride results in increased expression of NOS2 protein] (PMID 21620867)
- the compound inhibits the reaction [sodium arsenite results in increased expression of NOS2 protein] (PMID 22750630)
- 2-chloro-5-nitrobenzanilide inhibits the reaction [the compound results in increased expression of NOS3 protein] (PMID 21156825)
- 2-chloro-5-nitrobenzanilide inhibits the reaction [the compound results in increased phosphorylation of NOS3 protein] (PMID 21156825)
- PPARD promotes the reaction [the compound results in increased expression of UCP1 protein] (PMID 20176998)
- PPARD promotes the reaction [the compound results in increased expression of UCP2 protein] (PMID 20176998)
- PPARD promotes the reaction [the compound results in increased expression of UCP3 protein] (PMID 20176998)
- the compound inhibits the reaction [Streptozocin results in decreased expression of PPARG protein] (PMID 21381899)
- the compound inhibits the reaction [Streptozocin results in decreased expression of PPARGC1A protein] (PMID 21381899)
- the compound inhibits the reaction [sodium arsenite results in increased expression of PTGS2 protein] (PMID 22750630)
- the compound inhibits the reaction [Hydrogen Peroxide results in increased expression of SERPINE1 mRNA] (PMID 17620961)
- the compound inhibits the reaction [1-Methyl-4-phenyl-1,2,3,6-tetrahydropyridine results in decreased expression of SLC18A2 protein] (PMID 23747572)
- the compound inhibits the reaction [1-Methyl-4-phenyl-1,2,3,6-tetrahydropyridine results in decreased expression of SLC6A3 mRNA] (PMID 23747572)
- the compound inhibits the reaction [1-Methyl-4-phenyl-1,2,3,6-tetrahydropyridine results in decreased expression of SLC6A3 protein] (PMID 23747572)
- the compound inhibits the reaction [1-Methyl-4-phenyl-1,2,3,6-tetrahydropyridine results in increased expression of SNCA mRNA] (PMID 23747572)
- the compound inhibits the reaction [1-Methyl-4-phenyl-1,2,3,6-tetrahydropyridine results in increased expression of SNCA protein] (PMID 23747572)
- the compound inhibits the reaction [Streptozocin results in decreased expression of SYP protein] (PMID 18487452)
- the compound inhibits the reaction [Streptozocin results in increased expression of TGFB1 protein] (PMID 21381899)
- the compound inhibits the reaction [1-Methyl-4-phenyl-1,2,3,6-tetrahydropyridine results in decreased expression of TH mRNA] (PMID 23747572)
- the compound inhibits the reaction [1-Methyl-4-phenyl-1,2,3,6-tetrahydropyridine results in decreased expression of TH protein] (PMID 23747572)
- the compound inhibits the reaction [Cadmium Chloride results in increased expression of TNF protein] (PMID 21620867)
- the compound inhibits the reaction [sodium arsenite results in increased expression of TNF protein] (PMID 22750630)
- the compound inhibits the reaction [Streptozocin results in increased expression of VEGFA mRNA] (PMID 17724226)

Effects on cell and tissue processes:
- PPARD promotes the reaction [the compound results in decreased adipose tissue development], in Adipocytes, Cells, Cultured (PMID 20176998)
- the compound results in decreased adipose tissue development, in Adipocytes, Cells, Cultured (PMID 20176998)
- the compound results in decreased apoptotic process, in Kidney Tubules, Epithelial Cells (PMID 16141465)
- the compound promotes the reaction [[[1-Methyl-3-isobutylxanthine co-treated with INS1 protein] affects cellular lipid metabolic process] which results in increased abundance of Lipids], in 3T3-L1 Cells (PMID 34323617)
- the compound promotes the reaction [[[Dexamethasone co-treated with 1-Methyl-3-isobutylxanthine co-treated with INS1 protein] affects cellular lipid metabolic process] which results in increased abundance of Lipids], in 3T3-L1 Cells (PMID 34323617)
- the compound promotes the reaction [[[Dexamethasone co-treated with 1-Methyl-3-isobutylxanthine co-treated with INS1 protein] affects cellular lipid metabolic process] which results in increased abundance of Lipids], in Skull, Bone Marrow, Stromal Cells, Cell Line (PMID 34323617)
- the compound inhibits the reaction [Streptozocin results in increased MAPK cascade], in Kidney (PMID 21381899)
- the compound inhibits the reaction [Cadmium Chloride results in increased membrane lipid catabolic process], in Kidney (PMID 21620867)
- the compound results in decreased membrane lipid catabolic process, in Kidney Tubules (PMID 16141465)
- the compound results in decreased regulation of blood pressure, in Cardiovascular System (PMID 21479465)
- the compound results in increased regulation of heart rate, in Heart (PMID 21479465)
- the compound affects the reaction [[AGT protein modified form co-treated with AGTR1A co-treated with AGTR1B] results in increased response to oxidative stress], in Mesangial Cells, Cells, Cultured (PMID 17620961)
- the compound inhibits the reaction [Cadmium Chloride results in increased response to oxidative stress], in Kidney (PMID 21620867)
- the compound inhibits the reaction [Hydrogen Peroxide results in increased response to oxidative stress], in Mesangial Cells, Cells, Cultured (PMID 17620961)
- the compound inhibits the reaction [Palmitic Acid results in increased response to oxidative stress], in Insulin-Secreting Cells, Cells, Cultured (PMID 19713141)
- the compound inhibits the reaction [Streptozocin results in increased response to oxidative stress], in Kidney (PMID 21381899)
- the compound results in decreased response to oxidative stress, in Kidney Tubules (PMID 16141465)
- 1H-(1,2,4)oxadiazolo(4,3-a)quinoxalin-1-one inhibits the reaction [the compound inhibits the reaction [15-Hydroxy-11 alpha,9 alpha-(epoxymethano)prosta-5,13-dienoic Acid results in increased vasoconstriction]], in Mesenteric Arteries (PMID 21156825)
- 2-chloro-5-nitrobenzanilide inhibits the reaction [the compound inhibits the reaction [15-Hydroxy-11 alpha,9 alpha-(epoxymethano)prosta-5,13-dienoic Acid results in increased vasoconstriction]], in Mesenteric Arteries (PMID 21156825)
- Dactinomycin inhibits the reaction [the compound inhibits the reaction [15-Hydroxy-11 alpha,9 alpha-(epoxymethano)prosta-5,13-dienoic Acid results in increased vasoconstriction]], in Mesenteric Arteries (PMID 21156825)
- NOS3 promotes the reaction [the compound inhibits the reaction [15-Hydroxy-11 alpha,9 alpha-(epoxymethano)prosta-5,13-dienoic Acid results in increased vasoconstriction]], in Mesenteric Arteries (PMID 21156825)
- PPARG promotes the reaction [the compound inhibits the reaction [15-Hydroxy-11 alpha,9 alpha-(epoxymethano)prosta-5,13-dienoic Acid results in increased vasoconstriction]], in Mesenteric Arteries (PMID 21156825)
- the compound inhibits the reaction [15-Hydroxy-11 alpha,9 alpha-(epoxymethano)prosta-5,13-dienoic Acid results in increased vasoconstriction], in Mesenteric Arteries (PMID 21156825)
- the compound inhibits the reaction [EDN1 protein results in increased vasoconstriction], in Mesenteric Arteries (PMID 21156825)
- the compound promotes the reaction [Acetylcholine results in increased vasodilation], in Blood Vessels (PMID 21479465)

Compound: Telmisartan (MeSH D000077333)
